very-long-chain (3R)-3-hydroxyacyl-CoA dehydratase
EC 4.2.1.134
Class: Lyases > Carbon-oxygen lyases > Hydro-lyases
Systematic name: very-long-chain (3R)-3-hydroxyacyl-CoA hydro-lyase
Also called: PHS1 (gene name); PAS2 (gene name)

Reaction:
- a very-long-chain (3R)-3-hydroxyacyl-CoA = a very-long-chain trans-2,3-dehydroacyl-CoA + H2O

Reactions in KEGG:
- 3-Hydroxyoctadecanoyl-CoA <=> (2E)-Octadecenoyl-CoA + H2O (R07760)
- Very-long-chain (3R)-3-hydroxyacyl-CoA <=> Very-long-chain trans-2,3-dehydroacyl-CoA + H2O (R10827)

Substrates:
- very-long-chain (3R)-3-hydroxyacyl-CoA

Products:
- very-long-chain trans-2,3-dehydroacyl-CoA; H2O

Pathways:
- Fatty acid elongation (map00062)
- Biosynthesis of unsaturated fatty acids (map01040)
- Metabolic pathways (map01100)
- Biosynthesis of secondary metabolites (map01110)

Comment:
- This is the third component of the elongase, a microsomal protein complex responsible for extending palmitoyl-CoA and stearoyl-CoA (and modified forms thereof) to very-long chain acyl CoAs. cf. EC 2.3.1.199, very-long-chain 3-oxoacyl-CoA synthase, EC 1.1.1.330, very-long-chain 3-oxoacyl-CoA reductase, and EC 1.3.1.93, very-long-chain enoyl-CoA reductase.

Orthologs:
- very-long-chain (3R)-3-hydroxyacyl-CoA dehydratase (HACD, PHS1, K10703): human HACD2, HACD4, HACD3, HACD1; budding yeast PHS1; Arabidopsis PAS2, AT5G59770

History:
- EC 4.2.1.134 created 2012, modified 2014

References:
- Bach L et al. The very-long-chain hydroxy fatty acyl-CoA dehydratase PASTICCINO2 is essential and limiting for plant development. Proc Natl Acad Sci U S A 105:14727-31 (2008) PMID:18799749
- Kihara A et al. Membrane topology and essential amino acid residues of Phs1, a 3-hydroxyacyl-CoA  dehydratase involved in very long-chain fatty acid elongation. J Biol Chem 283:11199-209 (2008) PMID:18272525
